Pathway figure: Management of intracranial melanomas in the era of precision medicine
Paper: Management of intracranial melanomas in the era of precision medicine. Grace J. Young, et al. Oncotarget. 2017 Oct 24;8(51):89326-89347. PMC5687693, F1

Caption: BRAF inhibitors (vemurafenib and dabrafenib) and MEK inhibitors (trametinib, selumitinib, and binimetinib) target the MAP kinase pathway to check tumor growth.
